MNXR135218: reaction in the MetaNetX namespace

Reaction: AH2 (MNXM1102421) + L-dehydroascorbic acid (MNXM1108062) = Ascorbate radical (MNXM1106980) + A (MNXM35)
Not balanced or not checked.

The same reaction in each source database:
- ModelSEED rxn06337: Ascorbate radical + A = Dehydroascorbate + AH2
